Pathway figure: A simplified model of the Saccharomyces cerevisiae NAD+synthesis pathway
Paper: Regulation of NAD+ metabolism, signaling and compartmentalization in the yeast Saccharomyces cerevisiae. Michiko Kato, et al. DNA Repair (Amst). ;0:49-58. PMC4254062, F1
Possible Homo sapiens genes, matched automatically to the figure's text: STAC3, SLC25A33, PTPN13, SLC17A1, SIRT2, SIRT1, NMRK1, WDTC1

Caption: A simplified model of the Saccharomyces cerevisiae NAD+synthesis pathway. In yeast, NAD+ is synthesized de novo from tryptophan (Trp) and by salvaging nicotinic acid (NA), nicotinamide (Nam), quinolinic acid (QA) and nicotinamide riboside (NR). Cells can also salvage nicotinic acid riboside (NaR) by converting it to NA or NaMN (nicotinic acid mononucleotide). For simplicity, NaR salvaging is not shown in this figure. NaAD, deamido NAD+. NMN, nicotinamide mononucleotide. NAD+ and NAD+ intermediates are italicized. Abbreviations of protein names catalyzing each step are shown in bold.
